NUP155 (nucleoporin 155kDa)
Signalling relations curated in SPIKE. Organism: Homo sapiens.

- Member of: Nuclear Pore Complex (NPC) (complex)
- Upstream: MYC activates (+) NUP155 by transcription regulation. MYC putative target genes [Zeller 2006, PMID 17093053]
- Interacts with: HLA-B (Y2H) [PMID 17145710, 17353931]; MCC (Y2H) [PMID 17145710]; ZFYVE9 (IP) [PMID 15231748, 16189514]; TFE3 (Y2H) [PMID 17145710]; CDK4 (Y2H) [PMID 17145710, 17353931]; TRAF6 (Y2H) [PMID 17145710, 17353931]; GLE1 (IP) [PMID 16189514]; EPB41 (Y2H) [PMID 17145710, 17353931]; VHL (Y2H) [PMID 17145710]